Regulator: Mannose-1-phosphate guanyltransferase complex
Type: complex
Organism: Homo sapiens
Identifier: SIGNOR-C716
Members: GMPPB, GMPPA

Targets:
- Mannose-1-phosphate guanyltransferase complex (complex) up-regulates the quantity of GDP-alpha-D-mannose(2-) (small molecule) by chemical modification. PMID 33986552
- Mannose-1-phosphate guanyltransferase complex (complex) down-regulates the quantity of GTP(4-) (chemical) by chemical modification. PMID 33986552
- Mannose-1-phosphate guanyltransferase complex (complex) down-regulates the quantity of alpha-D-mannose 1-phosphate(2-) (small molecule) by chemical modification. PMID 33986552